Chorismate biosynthesis in Halomicrobium mukohataei (strain ATCC 700874 / DSM 12286 / JCM 9738 / NCIMB 13541) (Haloarcula mukohataei)

Class: Metabolic intermediate biosynthesis

Sub-pathway: chorismate from D-erythrose 4-phosphate and phosphoenolpyruvate
Step 7 of 7: Chorismate synthase, gene aroC (Hmuk_2640), UniProt C7NZH8, EC 4.2.3.5
  5-O-(1-carboxyvinyl)-3-phosphoshikimate = chorismate + phosphate [RHEA:21020]
  Cofactors: FMNH2
  Function: Catalyzes the anti-1,4-elimination of the C-3 phosphate and the C-6 proR hydrogen from 5-enolpyruvylshikimate-3-phosphate (EPSP) to yield chorismate, which is the branch point compound that serves as the starting substrate for the three terminal pathways of aromatic amino acid biosynthesis. This reaction introduces a second double bond into the aromatic ring system.
  Evidence for the pathway: by sequence model
